RHEA:75811: acetoacetate(out) + Na(+)(out) = acetoacetate(in) + Na(+)(in)

Left side:
- acetoacetate (outside): CHEBI:13705; formula C4H5O3, charge -1; SMILES CC(=O)CC(=O)[O-]
- Na(+) [sodium(1+)] (outside): CHEBI:29101; formula Na, charge 1; SMILES [Na+]
Right side:
- acetoacetate (inside): CHEBI:13705; formula C4H5O3, charge -1; SMILES CC(=O)CC(=O)[O-]
- Na(+) [sodium(1+)] (inside): CHEBI:29101; formula Na, charge 1; SMILES [Na+]
Reaction SMILES (left to right): CC(=O)CC(=O)[O-].[Na+]>>CC(=O)CC(=O)[O-].[Na+]
Status: approved, transport across a membrane, chemically balanced.

Enzymes curated in Swiss-Prot (4 proteins, 4 organisms):
- Danio rerio (Zebrafish) (Brachydanio rerio): slc5a12, Sodium-coupled monocarboxylate transporter 2 (Q7T384; experimental; PMID:17255103)
- Bos taurus (Bovine): SLC5A12, Sodium-coupled monocarboxylate transporter 2 (A7MBD8; by similarity)
- Homo sapiens (Human): SLC5A12, Sodium-coupled monocarboxylate transporter 2 (Q1EHB4; by similarity)
- Mus musculus (Mouse): Slc5a12, Sodium-coupled monocarboxylate transporter 2 (Q49B93; by similarity)

Literature: PMID:17255103
